A KEGG ortholog group

## Functional classification
- KEGG Orthology (KO) > Brite Hierarchies > Protein families: genetic information processing > Mitochondrial biogenesis
- Mitochondrial biogenesis > Mitochondrial quality control factors > Mitochondrial respiratory chain complex assembly factors > Complex-V assembly factors

This ortholog is mitochondrial ATPase complex subunit ATP10.
KEGG ortholog K18192
Symbol: ATP10

## Genes in model organisms
- Saccharomyces cerevisiae (budding yeast): ATP10
- Arabidopsis thaliana (thale cress): AT1G08220
- Schizosaccharomyces pombe (fission yeast): atp10
- Oryza sativa japonica (Japanese rice): 4337960

## References
- Ackerman SH and Tzagoloff A. ATP10, a yeast nuclear gene required for the assembly of the mitochondrial F1-F0 complex. J Biol Chem 265:9952-9 (1990) PMID:2141026
